Protein: Zfp36 (zinc finger protein 36)
Species: Mus musculus
Database: PhosphoSitePlus regulatory sites
Protein type: DNA-binding; RNA-binding; UBIQUITIN LIGASE
UniProt: P22893

Modified sites with a known effect (3):
- S52 phosphorylation: RLTGRSTsLVEGRSC | function: activity, induced; protein stabilization; molecular association, regulation; intracellular localization; activity, inhibited | process: translation, altered; transcription, induced | protein binding: 14-3-3 beta (induced); CAF-1A (disrupted); CAF-1B (disrupted) | PMID 15014438; 16508015; 20595389; 26002976; 26019272; 31527197; 36961408
- S178 phosphorylation: HVLRQSIsFSGLPSG | function: activity, induced; protein stabilization; molecular association, regulation; intracellular localization; activity, inhibited | process: translation, altered; transcription, induced | protein binding: 14-3-3 beta (induced); CAF-1A (disrupted); CAF-1B (disrupted) | PMID 15014438; 16508015; 20595389; 26002976; 26019272; 31527197; 36961408
- S316 phosphorylation: LPIFNRIsVSE____ | function: protein stabilization; molecular association, regulation; intracellular localization | process: RNA stability, induced; transcription, induced | protein binding: 14-3-3 beta (induced); NOT1 (disrupted) | PMID 34090459; 35920669
